EC 4.2.3.68: beta-eudesmol synthase

Reaction catalysed:
- (2E,6E)-farnesyl diphosphate + H2O = beta-eudesmol + diphosphate
Comments:
- The recombinant enzyme from ginger (Zingiber zerumbet) gives 62.6% beta-eudesmol, 16.8% 10-epi-gamma-eudesmol (cf. EC 4.2.3.84), 10% alpha-eudesmol (cf. EC 4.2.3.85), and 5.6% aristolene.
Class: Lyases (EC 4.-.-.-) > Carbon-oxygen lyases (EC 4.2.-.-) > Acting on phosphates (EC 4.2.3.-)
Rhea reactions: (2E,6E)-farnesyl diphosphate + H2O = beta-eudesmol + diphosphate (RHEA:29495)
Cofactors recorded on its proteins: Mg(2+) (1), Mn(2+) (1)
Pathways recorded on its proteins:
- Secondary metabolite biosynthesis; terpenoid biosynthesis (1)

Swiss-Prot proteins (1 in 1 organisms):
- Zingiber zerumbet (Shampoo ginger) (Amomum zerumbet): ZSS2 (B1B1U4)
